Organism: Saccharomyces cerevisiae S288c
Source: YEASTRACT+
Targets: 406 genes: 0 with DNA binding evidence, 406 with expression evidence, 0 with both
Sign: positive means that the factor raises the gene's expression

Microarray analysis - wt vs TF overexpression (indirect evidence; Chua 2006, PMID 16880382). Condition: Cells grown in selective medium supplemented with 2% raffinose before induction with 2% galactose for 3 h. Genes positively regulated (249):
PAU8, PHO3, PHO5, RAD16, TKL2, ICS2, DER1, COS111, HAB1, PHO89, VBA3, FRM2, HSP30, GIT1, YCR102C, PAU3, MPH2, SOR2, THI13, YDL241W, HBT1, AIT1, CDC36, RDI1, YDL129W,
YDL124W, NDE2, STP4, YDL038C, GPM2, PST2, CPP3, CPR1, YDR222W, YDR239C, SUR2, HIM1, ARO10, URH1, DIT2, DIT1, PDR15, TSA2, HSP31, PAU10, SDD1, GLC3, MIG3, GPP2, SHC1,
SSA4, YER138W-A, COX15, SPI1, PAU5, HSP12, YFL012W, HXT10, GSY1, PES4, RPL29, PAU11, MIG2, TOS3, SPO74, RCK1, ARI1, TOS8, RIM8, YGR035C, FMP48, GID10, PDC6, CTT1, RTS3,
TDH3, YGR201C, TRX2, RTA1, SOL4, ENO1, IMA1, WSC4, NCP1, PCL5, SAE3, RTC3, HXT1, HXT5, ARO9, YHR138C, SPS100, YHR140W, PEX18, ENO2, ERG9, YHR210C, PHO12, PAU14, YIL175W,
SUC2, OM45, PRM5, POR2, SGA1, RNR3, YIL055C, GPP1, PRM2, PDR11, TIR3, GTT1, PAU15, PAU1, REE1, YJL213W, PHO90, YJL163C, ROQ1, SET4, SFC1, YJR096W, TDA4, PAU16, MCH2,
FAT3, PIR3, CWP2, CWP1, MDM35, PHD1, MAE1, SRL3, PCK1, PAU18, YCT1, AQY2, RNP1, HSP104, PAU17, YLR012C, PDC1, XYL2, ICT1, YLR108C, YPS3, PDC5, TIS11, PUT1, RNH203,
SHH4, TFS1, FRE1, THI7, BOP2, BLS1, PAU4, YML131W, ERO1, YML108W, YML083C, CAT2, HXT2, PEX9, FMS1, YET2, YMR085W, YMR090W, SRT1, SPG4, SHH3, ALD3, DDR48, PAI3, YMR196W,
GAD1, HOR7, MLO1, YMR262W, RSN1, SNO4, PAU19, THI12, YTP1, YNL234W, MDG1, YNL134C, AQR1, YNR014W, BIO3, FRE4, YNR071C, HXT17, AIF1, PAU6, GRE2, IZH4, SPO21, PHM7, THI20,
DDR2, YOL014W, HMS1, RSB1, LPX1, PNS1, DCS2, RPS30B, THI72, ISU2, TMA16, VPH1, MPD1, SNC2, PDR10, PUT4, AMF1, FIT2, FDH1, YOR389W, HSP33, PAU22, HSP32, YPL278C, YPL277C,
USV1, GUP2, CUP9, OYE3, PDR12, MRX11, SRL4, YPR015C, SUE1, GDB1, CYC3, YAL037W, SSA1, PAU7, KTD1, MST28, PHO11, SSA3, FMP23, TIP1, YBR071W, HSP26, TDH1, YPL276W

Microarray analysis - wt vs TF overexpression (indirect evidence; Chua 2006, PMID 16880382). Condition: Cells grown in selective medium supplemented with 2% raffinose before induction with 2% galactose for 3 h. Genes negatively regulated (157):
AGP2, TOS1, ARL1, MBA1, MAL33, THR4, HXT15, UGA3, YDL144C, CDC48, COX9, RPN4, GAL3, RSM10, RLI1, KGD2, UPS3, ATP5, PRO1, MRPL35, TIM11, TRR1, YHP1, SAM2, SNA2,
QCR7, YEL073C, RIP1, GCN4, CHO1, ADK2, GRX4, TUB2, AGX1, STE2, HXK1, FZF1, HXK2, HOS2, COX13, COX4, HUR1, MRF1, OLE1, AGA2, SCW11, CWH41, MSB2, YGR016W, DPC29,
YGR045C, MUP1, YHB1, SCW4, COX6, MSR1, COX23, CIA2, KGD1, MAM33, PCL7, BAR1, BET1, YIR044C, ATP12, ATG27, KRE9, QCR8, INO1, GSM1, MEF2, CYC1, ATP2, JEN1, STE6,
MST1, SPE1, CMC1, HAP4, YKL033W-A, MRPL13, MMP1, SDH2, PUF3, RTT109, IZH3, YLR036C, COX12, NFG1, MEF1, GAL2, USB1, YLR152C, UPS2, QRI5, ATP14, MRPL15, SPH1, NKP2, TMA10,
NMA1, CHS5, BER1, SST2, NDI1, AIM33, AAC1, KAR5, ISF1, ILV2, SIP5, YMR206W, PET111, CAT8, HSH155, ELP6, ADH6, ATP11, YGP1, NAM9, ESBP6, NMA111, TOM70, TPM1, MLF3,
COX5A, NCE103, AGA1, PFK27, SHR5, NDJ1, TSR3, STI1, CYT1, MRPL23, GAC1, WTM1, YOR268C, TIM18, SPS4, SFG1, DIP5, MIY2, POC4, ODC1, COX11, SUR1, HST2, ATP20, YME1,
NUT2, COR1, ECM13, ACH1, CDS1, ATP3, MRPL8

Regulon: GAT4 regulon
Systematic name: YIR013C
Product: Gat4p
